Curated chemical-gene interactions, Comparative Toxicogenomics Database
Organism: Mus musculus

The compound results in increased expression of mRNA:
- Il6, Map1lc3a, Mtor, Rps6kb1, Sting1, Tnf (PMID 36515635)

The compound results in increased expression of protein:
- Il6, Mtor, Rps6kb1, Sting1, Tnf (PMID 36515635)

The compound results in decreased expression of protein modified form:
- Mtor, Rps6kb1 (PMID 36515635)

The compound results in decreased expression of mRNA:
- Prkaa1, Sqstm1 (PMID 36515635)

The compound results in decreased expression of protein:
- Sqstm1 (PMID 36515635)

Interactions in context:
- CES2A protein affects the metabolism of the compound (PMID 15123619)
- CES2E protein affects the metabolism of the compound (PMID 15123619)
- the compound binds to and results in increased activity of NR1I2 protein (PMID 21115097, 33049310)
- the compound binds to and results in increased activity of PPARG protein (PMID 33049310)

Effects on cell and tissue processes:
- the compound results in increased lipid oxidation, in Spermatocytes, Cell Line (PMID 36515635)
- [the compound results in increased lipid oxidation] which results in increased abundance of Malondialdehyde, in Spermatocytes, Cell Line (PMID 36515635)
- the compound results in increased negative regulation of cell migration, in Spermatocytes (PMID 36515635)
- the compound results in increased negative regulation of superoxide dismutase activity, in Spermatocytes, Cell Line (PMID 36515635)
- the compound results in increased positive regulation of cytolysis, in Spermatocytes, Cell Line (PMID 36515635)
- the compound results in increased positive regulation of reactive oxygen species biosynthetic process, in Spermatocytes, Cell Line (PMID 36515635)

Compound: cyfluthrin (MeSH C052570)
